Reaction: H2O + N-Acetyl-Met-Leu-p-nitroanilide <-> Acetate + Met-Leu-p-nitroanilide (SABIO-RK)
MetaNetX Reaction: MNXR131421

Escherichia coli: peptide deformylase (EC 3.5.1.88), def (P0A6K3). Source: Continuous spectrophotometric assay of peptide deformylase (PMID 9234895).
  H2O + N-Acetyl-Met-Leu-p-nitroanilide => Acetate + Met-Leu-p-nitroanilide; concentration(N-Acetyl-Met-Leu-p-nitroanilide) 0 to 0.0002 M, kcat/Km(N-Acetyl-Met-Leu-p-nitroanilide) 42 ± 2 M^-1 s^-1